MNXR174725: monosaccharide-transporting ATPase

Reaction: 5-chloro-5-deoxy-D-ribono-gamma-lactone [side 1] + H(+) [side 1] + ADP [side 1] + phosphate [side 1] = 5-chloro-5-deoxy-D-ribono-gamma-lactone [side 2] + ATP [side 1] + H2O [side 1]
Mass and charge balanced. Transport between compartments.
EC numbers: 3.6.3.17 (Transferred entry: 7.5.2.8)

The same reaction in each source database:
- ModelSEED rxn18403 (monosaccharide-transporting ATPase; 3.6.3.17-RXN.ce.metaexp.CPD-12672_CPD-12672; ATP phosphohydrolase (monosaccharide-importing)): H2O [inside] + ATP [inside] + 5-chloro-5-deoxy-D-ribono-gamma-lactone [outside] = ADP [inside] + Phosphate [inside] + H+ [inside] + 5-chloro-5-deoxy-D-ribono-gamma-lactone [inside]
